Organism: Ralstonia nicotianae (strain ATCC BAA-1114 / GMI1000) (Ralstonia solanacearum)

Member: Anhydro-N-acetylmuramic acid kinase, gene anmK (RSc0495), UniProt Q8Y241, EC 2.7.1.170
  1,6-anhydro-N-acetyl-beta-muramate + ATP + H2O = N-acetyl-D-muramate 6-phosphate + ADP + H(+) [RHEA:24952]
  Evidence for the pathway: by sequence model

Pathway: 1,6-anhydro-N-acetylmuramate degradation (amino-sugar metabolism) in Ralstonia nicotianae (strain ATCC BAA-1114 / GMI1000) (Ralstonia solanacearum).
